MNXR133313: alpha-galactosidase

Reaction: beta-D-galactose + H(+) + 2-nitrophenol = 2-nitrophenyl beta-D-galactoside + H2O
Mass and charge balanced.
EC numbers: 3.2.1.22 (alpha-galactosidase); 3.2.1.23 (beta-galactosidase); 3.2.1.85 (6-phospho-beta-galactosidase)

The same reaction in each source database:
- SABIO-RK 7242: H2O + o-Nitrophenyl-beta-D-galactoside = beta-D-Galactose + o-Nitrophenol
